CRAC channel activation pathway and downstream signaling processes
Molecular Choreography and Structure of Ca2+ Release-Activated Ca2+ (CRAC) and KCa2+ Channels and Their Relevance in Disease with Special Focus on Cancer. Adéla Tiffner, et al. Membranes (Basel). 2020 Dec;10(12):425. PMC7765462, F1

The CRAC channel activation pathway and downstream signaling processes. The scheme represents the activation pathways in the mast cell subsequent to the binding of a ligand to a receptor at the extracellular side. Activation of phospholipase C and generation of IP3 leads to store-depletion, activation of STIM1 and subsequent STIM1/Orai1 coupling. Ca2+ influx that occurs upon Orai1 opening mediates downstream signaling cascades that can lead to gene transcription or release of inflammatory mediators such as histamines, eicosanoids, and cytokines.

Automatic matches of the figure's words to Homo sapiens gene names (unchecked): ORAI1, CA2, STIM1, PLCB3, PLCB4, PLCG1, PLCB1, PLCE1, PLCD4, PLCD3, PLCB2, PLCD1, PLCG2, PLCZ1, NFATC1, NFATC2, NFATC3, NFATC4, NFAT5, PLA2G1B, PLA2G2A, PLA2G5, PLA2G10, PLA2G2D, PLA2G2E, PLA2G3, PLA2G2F, PLA2G12A, PLA2G4D, PLA2G2C, PLA2G4A, PLA2G7, PLA2G6, PLA2G4C, PLA2G12B
